Summarization of biological function by a Concept Ontology
Annotating gene sets by mining large literature collections with protein networks. Sheng Wang, et al. Pac Symp Biocomput. 2018;23:602-613. PMC5806628, Figure 5

Summarization of biological function by a Concept Ontology. The 38 phrases describing the pathway in were hierarchically clustered based on their semantic relations using the CLiXO algorithm. These phrases were organized into six major concepts. We list two of the journal articles, Mao et al. and Rotin et al.,, contributing to the concepts ‘lung disease’ and ‘epithelial cell’.

Text mining of the figure suggests these Homo sapiens genes: MICE, UNG, WAS, PTEN
